Gluconeogenesis in Escherichia coli (strain 55989 / EAEC)

Class: Carbohydrate biosynthesis

Member: Phosphoenolpyruvate carboxykinase (ATP), gene pckA (EC55989_3809), UniProt B7L4T1, EC 4.1.1.49
  oxaloacetate + ATP = phosphoenolpyruvate + ADP + CO2 [RHEA:18617]
  Cofactors: Mn(2+)
  Location: Cytoplasm
  Function: Involved in the gluconeogenesis. Catalyzes the conversion of oxaloacetate (OAA) to phosphoenolpyruvate (PEP) through direct phosphoryl transfer between the nucleoside triphosphate and OAA.
  Evidence for the pathway: by sequence model
Member: Glucose-6-phosphate isomerase, gene pgi (EC55989_4513), UniProt B7LAX0, EC 5.3.1.9
  alpha-D-glucose 6-phosphate = beta-D-fructose 6-phosphate [RHEA:11816]
  Location: Cytoplasm
  Evidence for the pathway: by sequence model
